A biochemical reaction

Equation
trans,trans-Farnesyl diphosphate + H2O <=> 10-epi-Juneol + Diphosphate

Compounds
* H2O (C00001, H2O)
* Diphosphate (C00013, H4P2O7)
* trans,trans-Farnesyl diphosphate (C00448, C15H28O7P2)
* 10-epi-Juneol (C21694, C15H26O)

This reaction is (2E,6E)-farnesyl-diphosphate diphosphate-lyase (cyclizing, 10-epi-juneol-forming).
KEGG reaction R11837

Enzymes
* 10-epi-juneol synthase (EC 4.2.3.172)

Cross-references
* RHEA: 14488
